Organism: Homo sapiens

Components:
CDK11B (Cyclin-dependent kinase 11B, UniProt P21127-12)
CCNL2 (Cyclin-L2, UniProt Q96S94)

EC: 2.7.11.22
Evidence: biological system reconstruction evidence based on paralogy evidence used in manual assertion (ECO:0005546)

Complex: Cyclin L2-CDK11B(p58) complex
Complex Portal accession: CPX-345

Cyclin-dependent protein kinase complex. Appears to be involved in early events in the establishment of the centromere protection machinery and is required for centrosome maturation and centriole duplication, including sister chromatid cohesion. Also plays a role in apoptosis, apparently by phosphorylating and down-regulating members of the BCL-2 family of proteins. The p58 isoform of CDK11B is expressed during G2 and M phases, upon activation of an internal ribosome entry site present in the CDK11 mRNA.

Properties: CDKs have a two-lobed structure. The amino-terminal lobe contains beta-sheets, the carboxy-terminal lobe is rich in alpha-helices, and the active site is sandwiched in-between. In the cyclin-free, monomeric form the CDK catalytic cleft is closed by a region known as the T-loop, preventing enzymatic activity. Cyclin binding leads to a conformational change, enabling activation of catalytic activity.

Gene Ontology: protein kinase activity (GO:0004672); cyclin-dependent protein serine/threonine kinase activity (GO:0004693); regulation of apoptotic process (GO:0042981); cyclin-dependent protein kinase holoenzyme complex (GO:0000307); regulation of centrosome cycle (GO:0046605); regulation of cell cycle (GO:0051726)